Organism: Homo sapiens

Ligands in cell-cell communication lists:
1. NECTIN3 (Nectin-3): listed by Baccin 2019 (via LIANA), CellCall (via LIANA), CellChatDB (via LIANA), CellChatDB v2, CellPhoneDB (via LIANA), Cellinker (via LIANA), LIANA consensus, NicheNet v2, OmniPath ligrecextra, connectomeDB2020; NECTIN signalling; cell-cell contact; plasma membrane ligand; PMID 23027581, 12011057, 11544254, 21982860, 22902367, 33961781, 23758976, 26186194, 17823505
2. CD226 (CD226 antigen): listed by Baccin 2019 (via LIANA), CellChatDB (via LIANA), CellPhoneDB v5, Cellinker (via LIANA), NicheNet v1, NicheNet v2, OmniPath ligrecextra, connectomeDB2020; adhesion-adhesion; plasma membrane ligand; predicted; PMID 15607800, 24440149, 12913096, 21982860, 15536144, 15039383, 30759143
3. TIGIT (T-cell immunoreceptor with Ig and ITIM domains): listed by CellChatDB (via LIANA), CellPhoneDB (via LIANA), Cellinker (via LIANA), LIANA consensus, NicheNet v1, NicheNet v2, OmniPath ligrecextra, connectomeDB2020; plasma membrane ligand; predicted; PMID 19815499, 1313846, 21982860, 28515320, 27978489, 24987108
4. AFDN (Afadin): listed by CellTalkDB, Cellinker (via LIANA), OmniPath ligrecextra, connectomeDB2020; plasma membrane ligand; PMID 26198319, 32196115, 10225955, 23750010, 10617658, 15811349, 10733589, 11544254
5. CD96 (T-cell surface protein tactile): listed by Baccin 2019 (via LIANA), NicheNet v2; most lists have ligand and receptor the other way round
6. [this receptor] (Nectin-2): listed by NicheNet v2, connectomeDB2020; plasma membrane ligand; PMID 11544254
7. NECTIN4 (Nectin-4): listed by CellCall (via LIANA), NicheNet v2; most lists have ligand and receptor the other way round
8. VTN (Vitronectin): listed by EMBRACE (via LIANA), OmniPath ligrecextra
9. CRTAM (Cytotoxic and regulatory T-cell molecule): listed by NicheNet v1; predicted
10. PVRIG (Transmembrane protein PVRIG): listed by ConnectomeDB2025; most lists have ligand and receptor the other way round; PMID 30659054

Receptor: NECTIN2
Protein name: Nectin-2